PSMC1 (Homo sapiens): relations recorded in Comparative Toxicogenomics Database

PSMC1 is affected by 17beta-hydroxy-17-methylestra-4,9,11-trien-3-one [PMID 17152098]; 2,4-dibromophenyl 2,4,6-tribromophenyl ether [PMID 31675489]; 4,4'-sulfonyldiphenol [PMID 34186270]; FR900359 [PMID 37730182]; N-benzyloxycarbonyl-L-leucyl-L-leucyl-L-leucinal [PMID 31806706]; Selenium [PMID 19244175]; Vitamin E [PMID 19244175]; acrylamide [PMID 32763439]; benzatropine [PMID 34122009]; beta-naphthoflavone [PMID 19737606]; bisphenol A [PMID 29275510, 31601247, 33221593]; bisphenol F [PMID 34186270]; butane-2,3-dione [PMID 34031698]; copper(II) chloride [PMID 17211630]; copper(II) sulfate [PMID 19549813]; dicrotophos [PMID 28302478]; doxorubicin [PMID 29385562]; elesclomol [PMID 18723479]; flavone [PMID 14750173]; ivermectin [PMID 32959892]; polycyclic arene [PMID 22579512]; quinoline [PMID 18645022]; sunitinib [PMID 31533062].